cyclohex-1-ene-1-carbonyl-CoA dehydrogenase
EC 1.3.8.10
Class: Oxidoreductases > Acting on the CH-CH group of donors > With a flavin as acceptor
Systematic name: cyclohex-1-ene-1-carbonyl-CoA:electron transfer flavoprotein oxidoreductase

[Reaction]
cyclohex-1-ene-1-carbonyl-CoA + electron-transfer flavoprotein = cyclohex-1,5-diene-1-carbonyl-CoA + reduced electron-transfer flavoprotein

[Reactions in KEGG]
Cyclohex-1-ene-1-carbonyl-CoA + Electron-transferring flavoprotein <=> Cyclohexa-1,5-diene-1-carbonyl-CoA + Reduced electron-transferring flavoprotein (R09252)

[Substrates]
cyclohex-1-ene-1-carbonyl-CoA; electron-transfer flavoprotein

[Products]
cyclohex-1,5-diene-1-carbonyl-CoA; reduced electron-transfer flavoprotein

[Pathways]
Benzoate degradation (map00362)
Microbial metabolism in diverse environments (map01120)

[Comment]
Contains FAD. The enzyme, characterized from the strict anaerobic bacterium Syntrophus aciditrophicus, is involved in production of cyclohexane-1-carboxylate, a byproduct produced by that organism during fermentation of benzoate and crotonate to acetate.

[Orthologs]
cyclohex-1-ene-1-carbonyl-CoA dehydrogenase (K19066)

[History]
EC 1.3.8.10 created 2013

[References]
Kung JW et al. Cyclohexanecarboxyl-coenzyme A (CoA) and cyclohex-1-ene-1-carboxyl-CoA dehydrogenases, two enzymes involved in the fermentation of benzoate and crotonate in Syntrophus aciditrophicus. J Bacteriol 195:3193-200 (2013) PMID:23667239
